Reaction: diphosphate + AMP + a lysidine34 in tRNAIle2 = L-lysine + ATP + tRNA-Ile2
Not balanced or not checked.
Compounds:
- diphosphate (MNXM11; chebi:33019), HO7P2, charge -3, SMILES [H]OP(=O)([O-])OP(=O)([O-])[O-]
- AMP (MNXM728294; chebi:456215), C10H12N5O7P, charge -2, SMILES NC1=NC=NC2=C1N=CN2[C@@H]1O[C@H](COP(=O)([O-])[O-])[C@@H](O)[C@H]1O
- a lysidine34 in tRNAIle2 (MNXM732096; metacycM:Lysidine-tRNA-Ile2), C15H23N5O12P2*2, charge -2, SMILES [*]OP(=O)([O-])OC[C@H]1O[C@@H](N2C=CC(=N)N=C2NCCCC[C@H]([NH3+])C(=O)[O-])[C@H](O)[C@@H]1OP(=O)([O-])O[*]
- L-lysine (MNXM1364268; chebi:32551), C6H15N2O2, charge 1, SMILES [NH3+]CCCC[C@H]([NH3+])C(=O)[O-]
- ATP (MNXM3; chebi:30616), C10H12N5O13P3, charge -4, SMILES NC1=NC=NC2=C1N=CN2[C@@H]1O[C@H](COP(=O)([O-])OP(=O)([O-])OP(=O)([O-])[O-])[C@@H](O)[C@H]1O
- tRNA-Ile2 (MNXM722276; seedM:cpd28568)

The same reaction in each source database:
- ModelSEED: ATP + L-Lysine + tRNA-Ile2 = PPi + AMP + 2 H+ + Lysidine-tRNA-Ile2

Names: isoleucine-specific transfer ribonucleate lysidine synthetase; L-lysine:[tRNAIle2]-cytidine34 ligase (AMP-forming); RXN-1961.c; TilS; mesJ (gene name); tRNAIle-lysidine synthetase; yacA (gene name); tRNA(Ile)-lysidine synthetase
EC numbers: 6.3.4.19 (tRNA(Ile)-lysidine synthetase)
Source identifiers: ModelSEED rxn23756
MetaNetX MNXR176739
